Olfr888 (MGI:MGI:3030722)
Organism: Mus musculus
Type: Gene Ontology causal activity model

Annotated activities:
- Or8b101 acts causally upstream of or within sensory perception of smell [PMID 14611657]
- Or8b101 acts causally upstream of or within G protein-coupled receptor signaling pathway [PMID 14611657]
- Or8b101 has olfactory receptor activity [PMID 14611657]
Other statements:
- Or8b101 (located in membrane) [PMID 14611657]